Pathway: chlorophyll biosynthesis (light-independent)
Organism: Prochlorococcus marinus (strain MIT 9301)

Class: Porphyrin-containing compound metabolism

Member: Magnesium-protoporphyrin IX monomethyl ester [oxidative] cyclase, gene acsF (P9301_10241), UniProt A3PD22, EC 1.14.13.81
  Mg-protoporphyrin IX 13-monomethyl ester + 3 NADPH + 3 O2 + 2 H(+) = 3,8-divinyl protochlorophyllide a + 3 NADP(+) + 5 H2O [RHEA:33235]
  Cofactors: Fe cation
  Function: Catalyzes the formation of the isocyclic ring in chlorophyll biosynthesis. Mediates the cyclase reaction, which results in the formation of divinylprotochlorophyllide (Pchlide) characteristic of all chlorophylls from magnesium-protoporphyrin IX 13-monomethyl ester (MgPMME).
  Evidence for the pathway: by sequence model
Member: Light-independent protochlorophyllide reductase subunit B, gene chlB (P9301_05701), UniProt A3PBR8, EC 1.3.7.7
  chlorophyllide a + oxidized 2[4Fe-4S]-[ferredoxin] + 2 ADP + 2 phosphate = protochlorophyllide a + reduced 2[4Fe-4S]-[ferredoxin] + 2 ATP + 2 H2O [RHEA:28202]
  Cofactors: [4Fe-4S] cluster
  Function: Component of the dark-operative protochlorophyllide reductase (DPOR) that uses Mg-ATP and reduced ferredoxin to reduce ring D of protochlorophyllide (Pchlide) to form chlorophyllide a (Chlide). This reaction is light-independent. The NB-protein (ChlN-ChlB) is the catalytic component of the complex.
  Evidence for the pathway: by sequence model
Member: Light-independent protochlorophyllide reductase iron-sulfur ATP-binding protein, gene chlL (P9301_05691), UniProt A3PBR7, EC 1.3.7.7
  chlorophyllide a + oxidized 2[4Fe-4S]-[ferredoxin] + 2 ADP + 2 phosphate = protochlorophyllide a + reduced 2[4Fe-4S]-[ferredoxin] + 2 ATP + 2 H2O [RHEA:28202]
  Cofactors: [4Fe-4S] cluster
  Evidence for the pathway: by sequence model
Member: Light-independent protochlorophyllide reductase subunit N, gene chlN (P9301_05711), UniProt A3PBR9, EC 1.3.7.7
  chlorophyllide a + oxidized 2[4Fe-4S]-[ferredoxin] + 2 ADP + 2 phosphate = protochlorophyllide a + reduced 2[4Fe-4S]-[ferredoxin] + 2 ATP + 2 H2O [RHEA:28202]
  Cofactors: [4Fe-4S] cluster
  Evidence for the pathway: by sequence model
